MIRLET7A3 (microRNA let-7a-3)
Signalling relations curated in SPIKE. Organism: Homo sapiens.

Member of: let-7a (family); let-7 (family)